Pathway figure: Intramolecular carbon isotope signals reflect metabolite allocation in plants
Paper: Intramolecular carbon isotope signals reflect metabolite allocation in plants. Thomas Wieloch, et al. J Exp Bot. 2022 Apr 18;73(8):2558-2575. PMC9015809, F1

Caption: Central carbon metabolism in trees. Solid and dashed arrows represent substantial and negligible metabolite fluxes, respectively. Red arrows: reactions introducing the Δ5–6ʹ signal. CBC, Calvin–Benson cycle; PCO cycle, photosynthetic carbon oxidation cycle (photorespiration); MEP, non-mevalonate pathway. Metabolites: 2PGA, 2-phosphoglycerate; 3PGA, 3-phosphoglycerate; DAHP, 3-deoxy-d-arabino-heptulosonic acid 7-phosphate; DHAP, dihydroxyacetone phosphate; E4P, erythrose 4-phosphate; FBP, fructose 1,6-bisphosphate; GAP, glyceraldehyde 3-phosphate; OAA, oxaloacetate; PEP, phosphoenolpyruvate; PYR, pyruvate. Enzymes: (1) Rubisco; (2) TPI, triose-phosphate isomerase; (3) aldolase, fructose-bisphosphate aldolase; (4) np-GAPDH, irreversible non-phosphorylating glyceraldehyde-3-phosphate dehydrogenase; (5) p-GAPDH, reversible phosphorylating glyceraldehyde-3-phosphate dehydrogenase; (6) PGK, phosphoglycerate kinase; (7) PGM, phosphoglycerate mutase; (8) enolase, (9) PK, pyruvate kinase; (10) PPDK, pyruvate orthophosphate dikinase; (11) PEPC, phosphoenolpyruvate carboxylase; (12) DAHPS, 3-deoxy-d-arabino-heptulosonate 7-phosphate synthase. and show the reactions in more detail. In contrast to its representation here, parts of the PCO cycle reside outside chloroplasts, in peroxisomes, and mitochondria. Localization of parts of the shikimate pathway in the cytosol is being debated (). To avoid clutter, not all metabolic intermediates are shown. For instance, conversion of 3PGA to GAP proceeds via 1,3-bisphosphoglycerate.
